Regulon: Glycine regulon
Organism: Mycobacterium abscessus ATCC 19977
Source: RegPrecise 3
Regulator type: RNA regulatory element
Size: 1 genes in 1 operons
Method: comparative genomics reconstruction; positions are relative to the first gene's start codon
Biological process: Glycine metabolism
Effector: Glycine
Regulator family: RF00504
Regulog: Glycine - Mycobacteriaceae

Regulated operons:
Operon gcvB
  Element: CGGGAGAGTGTCATG... at -12 (score 44.7)
  gcvB (MAB_2407): Glycine dehydrogenase [decarboxylating] (glycine cleavage system P protein) (EC 1.4.4.2)
